L-gulonolactone oxidase
Rhea reaction RHEA:32363

Enzyme classification: EC 1.1.3.8, L-gulonolactone oxidase
Equation: L-gulono-1,4-lactone + O2 = L-ascorbate + H2O2 + H(+)
Left side:
- L-gulono-1,4-lactone: CHEBI:17587; formula C6H10O6, charge 0; SMILES O=C1O[C@H]([C@@H](O)CO)[C@H](O)[C@@H]1O
- O2 [dioxygen]: CHEBI:15379; formula O2, charge 0; SMILES O=O
Right side:
- L-ascorbate: CHEBI:38290; formula C6H7O6, charge -1; SMILES O=C1O[C@H]([C@@H](O)CO)C([O-])=C1O
- H2O2 [hydrogen peroxide]: CHEBI:16240; formula H2O2, charge 0; SMILES OO
- H(+) [hydron]: CHEBI:15378; formula H, charge 1; SMILES [H+]
Reaction SMILES (left to right): [H][C@]1([C@@H](O)CO)OC(=O)[C@@H](O)[C@H]1O.O=O>>[H][C@]1([C@@H](O)CO)OC(=O)C(O)=C1[O-].[H]OO[H].[H+]
Status: approved, chemically balanced.
Gene Ontology function: GO:0050105 L-gulonolactone oxidase activity
Cross-references: MetaCyc RXN-13689; KEGG R10053
Comment: Multi-step reaction: RHEA:12352 + RHEA:15269.

Enzymes curated in Swiss-Prot (13 proteins, 7 organisms):
- Arabidopsis thaliana (Mouse-ear cress): GULLO5, L-gulonolactone oxidase 5 (O81030; experimental; PMID:20622436); GULLO6, Probable L-gulonolactone oxidase 6 (O81032; curator inference); GULLO2, L-gulonolactone oxidase 2 (Q6NQ66; experimental; PMID:20622436); GULLO1, Probable L-gulonolactone oxidase 1 (Q9C614; curator inference); GULLO4, Probable L-gulonolactone oxidase 4 (Q9FM82; curator inference); GULLO7, Probable truncated L-gulonolactone oxidase 7, mitochondrial (Q9FM84; curator inference); GULLO3, L-gulonolactone oxidase 3 (Q9LYD8; experimental; PMID:20622436)
- Candida albicans (strain SC5314 / ATCC MYA-2876) (Yeast): ALO1, D-arabinono-1,4-lactone oxidase (O93852; physiological direction left-to-right; experimental; PMID:7957197)
- Mus musculus (Mouse): Gulo, L-gulonolactone oxidase (P58710; experimental; PMID:14962674)
- Bos taurus (Bovine): GULO, L-gulonolactone oxidase (Q3ZC33)
- Rattus norvegicus (Rat): Gulo, L-gulonolactone oxidase (P10867)
- Scyliorhinus torazame (Cloudy catshark) (Catulus torazame): GULO, L-gulonolactone oxidase (Q90YK3)
- Sus scrofa (Pig): GULO, L-gulonolactone oxidase (Q8HXW0)

Literature: PMID:7138847, PMID:14962674, PMID:7957197, PMID:10570940, PMID:14405898, PMID:20622436, PMID:8175804
